7,2'-dihydroxy-4'-methoxy-isoflavanol carbocation intermediate 1 (cpd28766) in ModelSEED biochemistry

formula C16H17O5, charge 0, mass 289.307

Formed in:
- H+ + DMI <=> 7,2'-dihydroxy-4'-methoxy-isoflavanol carbocation intermediate 1 (rxn28288)
Consumed in:
- 2 H+ + 7,2'-dihydroxy-4'-methoxy-isoflavanol carbocation intermediate 1 <=> 7,2'-dihydroxy-4'-methoxy-isoflavanol carbocation intermediate 2 (rxn28289)